TUBA4B (Homo sapiens): relations recorded in Comparative Toxicogenomics Database
This database curates links between chemicals and genes. Its gene-to-gene pairs are inferred by rule, often only because both genes are linked to the same chemical, so the cited papers may not show a direct effect.

TUBA4B has its expression controlled by TP53 [PMID 15016801].
TUBA4B is affected by 5-fluorouracil; Lasiocarpine [PMID 32234424]; aflatoxin B1 [PMID 20106945, 21632981, 27153756, 32234424]; all-trans-retinoic acid [PMID 17218384]; benzo[a]pyrene [PMID 20106945, 21632981, 32234424]; cyclosporin A [PMID 27989131]; hexamethylene diisocyanate [PMID 25445006]; leflunomide [PMID 28988120]; silicon dioxide [PMID 25351596]; valproic acid [PMID 29154799].